Regulation of myelination of spinal cord neurons enabled by nrg1 Drer
GO-CAM causal activity model. Organism: Danio rerio.
Gene products: nrg1

Activities:
1. activity of nrg1 [mutant phenotype: PMID 36384112]
   is causally upstream of or within regulation of myelination [mutant phenotype: PMID 36384112]